# PTTG1 (PTTG1 regulator of sister chromatid separation, securin)

Organism: Homo sapiens
Source: TRRUST v2
Content: regulatory links found by sentence-based text mining and checked by hand

Activated targets (13):
- CCNB1 (cyclin B1): PMID 22475756
- CDC42 (cell division cycle 42): PMID 22081074
- CDK1 (cyclin dependent kinase 1): PMID 22475756
- DOCK1 (dedicator of cytokinesis 1): PMID 22081074
- ID3 (inhibitor of DNA binding 3): PMID 16926250
- KDR (kinase insert domain receptor): PMID 16926250
- LGALS1 (galectin 1): PMID 19351864
- MYC (MYC proto-oncogene, bHLH transcription factor): PMID 22475756, 11115508
- PTTG1IP (PTTG1 interacting protein): PMID 15886233
- RAC1 (Rac family small GTPase 1): PMID 22081074
- RHOA (ras homolog family member A): PMID 22081074
- S100A4 (S100 calcium binding protein A4): PMID 19351864
- VEGFA (vascular endothelial growth factor A): PMID 12213878, 16926250

Repressed targets (1):
- TIMP2 (TIMP metallopeptidase inhibitor 2): PMID 19351864

Targets, direction not stated (1):
- FGF2 (fibroblast growth factor 2): PMID 12213878
